Enzyme: ketosteroid monooxygenase
EC 1.14.13.54
Class: Oxidoreductases > Acting on paired donors, with incorporation or reduction of molecular oxygen > With NADH or NADPH as one donor, and incorporation of one atom of oxygen into the other donor
Systematic name: ketosteroid,NADPH:oxygen oxidoreductase (20-hydroxylating, ester-producing/20-hydroxylating, side-chain cleaving/17-hydroxylating, lactonizing)
Also called: steroid-ketone monooxygenase; progesterone, NADPH2:oxygen oxidoreductase (20-hydroxylating, ester-producing); 17alpha-hydroxyprogesterone, NADPH2:oxygen oxidoreductase (20-hydroxylating, side-chain cleaving); androstenedione, NADPH2:oxygen oxidoreductase (17-hydroxylating, lactonizing)

[Reaction]
a ketosteroid + NADPH + H+ + O2 = a steroid ester/lactone + NADP+ + H2O (general reaction)
(1) progesterone + NADPH + H+ + O2 = testosterone acetate + NADP+ + H2O
(2) androstenedione + NADPH + H+ + O2 = testololactone + NADP+ + H2O
(3) 17alpha-hydroxyprogesterone + NADPH + H+ + O2 = androstenedione + acetate + NADP+ + H2O

[Reactions in KEGG]
Ketosteroid + NADPH + H+ + Oxygen <=> Steroid ester + NADP+ + H2O (R07192)
Ketosteroid + NADPH + H+ + Oxygen <=> Steroid lactone + NADP+ + H2O (R07193)
Progesterone + Oxygen + NADPH + H+ <=> Testosterone acetate + NADP+ + H2O (R02210)
Androstenedione + NADPH + H+ + Oxygen <=> Testololactone + NADP+ + H2O (R08205)
17alpha-Hydroxyprogesterone + NADPH + H+ + Oxygen <=> Androstenedione + Acetate + NADP+ + H2O (R08206)

[Substrates]
ketosteroid; NADPH; H+; O2; progesterone; androstenedione; 17alpha-hydroxyprogesterone

[Products]
steroid ester; steroid lactone; NADP+; H2O; testosterone acetate; testololactone; androstenedione; acetate

[Comment]
A single FAD-containing enzyme catalyses three types of monooxygenase (Baeyer-Villiger oxidation) reaction. The oxidative esterification of a number of derivatives of progesterone to produce the corresponding 17alpha-hydroxysteroid 17-acetate ester, such as testosterone acetate, is shown in Reaction (1). The oxidative lactonization of a number of derivatives of androstenedione to produce the 13,17-secoandrosteno-17,13alpha-lactone, such as testololactone, is shown in Reaction (2). The oxidative cleavage of the 17beta-side-chain of 17alpha-hydroxyprogesterone to produce androstenedione and acetate is shown in Reaction (3). Reaction (1) is also catalysed by EC 1.14.99.4 (progesterone monooxygenase), and Reactions (2) and (3) correspond to that catalysed by EC 1.14.99.12 (androst-4-ene-3,17-dione monooxygenase). The possibility that a single enzyme is responsible for the reactions ascribed to EC 1.14.99.4 and EC 1.14.99.12 in other tissues cannot be excluded.

[History]
EC 1.14.13.54 created 1999

[References]
Katagiri M and Itagaki E. A steroid ketone monooxygenase from Cylindrocarpon radicicola. In: Muller F (ed). Chemistry and Biochemistry of Flavoenzymes. Florida: CRC Press; 1991. p. 102-108.
Itagaki E. Studies on steroid monooxygenase from Cylindrocarpon radicicola ATCC 11011. Purification and characterization. J Biochem (Tokyo) 99:815-24 (1986) PMID:3486863
Itagaki E. Studies on steroid monooxygenase from Cylindrocarpon radicicola ATCC 11011. Oxygenative lactonization of androstenedione to testololactone. J Biochem (Tokyo) 99:825-32 (1986) PMID:3486864
